Organisms with evidence: Arabidopsis thaliana, Pisum sativum, Spinacia oleracea
Source: PlantCyc 17.0

Reactions in order:
1. GTP + H2O => H+ + formate + 7,8-dihydroneopterin 3'-triphosphate (EC 3.5.4.16)
   enzyme: GTP cyclohydrolase I [Arabidopsis thaliana], gene not recorded (protein AT3G07270-CPLX); evidence: PMID 12221287. Note: Four classes of GTP cyclohydrolases are currrently known: GTP cyclohydrolase I converts GTP to 7,8-dihydroneopterin 3'-triphosphate, the first step in the biosynthesis of folate. GTP cyclohydrolase II converts GTP to 2,5-diamino-6-(5-phospho-D-ribosylamino)pyrimidin-4(3H)-one, the first step in the bacterial and eukaryotic pathways for flavin biosynthesis. GTP cyclohydrolase III converts GTP to 2-amino-5-formylamino-6-(5-phospho-D-ribosylamino)pyrimidin-4(3H)-one, the first step in the archaeal pathways for flavin biosynthesis. GTP cyclohydrolase IV converts GTP to 7,8-dihydroneopterin 2',3'-cyclic phosphate, an early intermediate to pterins in archaea. About This Enzyme The GTP cyclohydrolase I (GCHI) from Arabidopsis thaliana was identified by using the protein sequence of the Escherichia coli and mammalian GCHI. The functionality of the enzyme was proven by complementing a yeast fol2 mutant and by demonstrating the enzyme activity in extracts of comlemented yeast. The GCHI cDNA was shown to encode a unique bimodular enzyme. The GCHI is a dimer with subunits of about 50 kDa and consists of two GCHI-like domains in tandem. Both domains are necessary to present the functional protein. The transit sequence in GCHI indicates a cytosolic location of the enzyme.
   enzyme: GTP cyclohydrolase [Solanum lycopersicum], gene not recorded (protein GTP cyclohydrolase I); inhibited by GTP (allosteric); evidence: PMID 12221287. Note: Four classes of GTP cyclohydrolases are currrently known: GTP cyclohydrolase I converts GTP to 7,8-dihydroneopterin 3'-triphosphate, the first step in the biosynthesis of folate. GTP cyclohydrolase II converts GTP to 2,5-diamino-6-(5-phospho-D-ribosylamino)pyrimidin-4(3H)-one, the first step in the bacterial and eukaryotic pathways for flavin biosynthesis. GTP cyclohydrolase III converts GTP to 2-amino-5-formylamino-6-(5-phospho-D-ribosylamino)pyrimidin-4(3H)-one, the first step in the archaeal pathways for flavin biosynthesis. GTP cyclohydrolase IV converts GTP to 7,8-dihydroneopterin 2',3'-cyclic phosphate, an early intermediate to pterins in archaea. About This Enzyme The GTP cyclohydrolase I (GCHI) from Solanum lycopersicum was identified by using the protein sequence of the Escherichia coli and mammalian GCHI. The functionality of the enzyme was proven by complementing a yeast fol2 mutant and by demonstrating the enzyme activity in extracts of comlemented yeast. The GCHI cDNA was shown to encode a unique bimodular enzyme. The GCHI is a dimer with subunits of about 50 kDa and consists of two GCHI-like domains in tandem. Both domains are necessary to present the functional protein. The transit sequence in GCHI indicates a cytosolic location of the enzyme. GCHI in tomato is strongly expressed in unripe fruits and declines sharply with the proceeding fruit ripening.
2. 7,8-dihydroneopterin 3'-triphosphate + H2O => H+ + 7,8-dihydroneopterin 3'-phosphate + pyrophosphate (EC 3.6.1.67)
   enzyme: dihydroneopterin triphosphate pyrophosphohydrolase [Arabidopsis thaliana], encoded by AT1G68760; evidence: PMID 17804481, 12399474. Note: NUDX1 is a member of the nudix (NUcleotide DIphosphates linked to some moiety X) family of hydrolases. Although it was originally thought to act as an NADH pyrophosphatase based on assays performed in the presence of 5 mM Mn2+, subsequent analyses executed in the presence of Mg2+ indicate that in vivo this enzyme is may be bi-functional and active against 8-oxo-(d)GTP and dihydroneopterin triphosphate [PMID 15878881, 17804481, 15611104]. 8-oxo-(d)GTP can be formed spontaneously in the cell by reactive oxygen species. It can then be mis-incorporated into DNA or RNA and cause errors in DNA replication and transcription. Organisms, from bacteria to humans, therefore have enzymes like NUDX1 that can cleave the diphosphate group from these oxidized nucleotides and prevent them from being added to nascent DNA and RNA strands. NUDX1 also has similarity to a bacterial enzyme involved in folate synthase that acts on DHNTP. NUDX1 can catalyze the formation of DHNP from this compound, but kinetic analyses of the enzyme demonstrate that it prefers 8-oxo-(d)GTP and other nucleoside triphosphates to NUDX1 may form a dimer under native conditions. It has a kcat / Km of 1.0 x 10^4 s^-1 M^-1.
3. 7,8-dihydroneopterin 3'-phosphate + H2O => D-erythro-7,8-dihydroneopterin + phosphate (EC 3.6.1)
   no enzyme is linked to this step in the database
4. D-erythro-7,8-dihydroneopterin => glycolaldehyde + 6-(hydroxymethyl)-7,8-dihydropterin (EC 4.1.2.25)
   enzyme: 7,8-dihydroneopterin aldolase [Arabidopsis thaliana], encoded by AT3G11750; evidence: PMID 15165863, 15107504. Note: The dihydroneopterin aldolase (DHNA) gene from Arabidopsis thaliana was located in the genome based on sequence similarity to a bacterial DHNA. The FOLB1 gene was expressed in E. coli. The enzyme was purified to homogeneity and crystallized to characterize its three-dimensional structure. The structural features revealed differences in both the reaction mechanism and overall fold of the enzyme indicating that the DHNA of Arabidopsis represents a new class of aldolases. The enzyme forms a D(4)-symmetric homooctamer and is related to substructures of dihydroneopterin triphosphate epimerase which sheds light on the cleavage and epimerization activities of this enzyme. In vitro experiments reveal that this protein, and the related FOLB2 protein (At5g62980), can both act as aldolases and epimerases using both DHN and DHM as substrates. The biological significance of DHM is less well-known, however, monapterin, the oxadized form of DHM has been detected in various plant tissues (see ).
   enzyme: dihydroneopterin aldolase [Solanum lycopersicum], encoded by AY422466; located in cytosol; evidence: PMID 15165863, 15107504. Note: The dihydroneopterin aldolase (DHNA) was isolated from a tomato cDNA using a full-length potato EST for reverse transcription PCR. The obtained cDNA was recombinant expressed in E. coli and was able to carry out both the aldol and epimerization reaction on dihydroneopterin. The enzyme forms a D(4)-symmetric homooctamer and is related to substructures of dihydroneopterin triphosphate epimerase. Although the physiological role of the epimerization reaction remains to be solved it was proposed that the formation of tetrahydromonapterin derived from the epimerization activity may substitute for the missing plant cofactor tetrahydrobiopterin, necessary for the function of certain hydroxylases and NO synthase.
5. 6-(hydroxymethyl)-7,8-dihydropterin + ATP => H+ + (7,8-dihydropterin-6-yl)methyl pyrophosphate + AMP (EC 2.7.6.3)
   enzyme: hydroxymethyldihydropterin pyrophosphokinase/ dihydropteroate synthase [Arabidopsis thaliana], encoded by HPPK/DHPS2 (AT1G69190); located in cytosol; evidence: PMID 17289662. Note: The cDNA encoding a cytosolic form of the bifunctional hydroxymethyldihydropterin pyrophosphokinase/ dihydropteroate synthase (HPPK/DHPS) has been identified and characterized in Arabidopsis thaliana. The enzyme catalyzes two consecutive steps in the tetrahydrofolate biosynthetic pathway, i.e. the diphosphorylation of dihyropterin (HPPK activity) and the following incorporation of p-aminobenzoate (pABA) to finally form dihydropteroate (DHPS avtivity). The molecular function was confirmed by two lines of evidence, first the functional complementation of a yeast mutant and second by characterizing the recombinant protein expressed in and obtained from E. coli. This enzyme is located at a branchpoint of the tetrahydrofolate biosynthesis, therefore considered to have regulating impact on the pathway. The exclusive expression of the enzyme in the developing inflorescence indicates a function in sustaining the high rate of DNA synthesis during this process to boost folate supplies. In addition, a function related to oxidative stress has been proposed due to the decreased germination rate in the corresponding knock-out mutant seed during development. However, the in vivo function of the enzyme remains elusive as its mitochondrial counterpart (mitHPPK/DHPS - At4g3000) is considered to be sufficient to contribute to the folate biosynthesis. Therefore, the cytHPPK/DHPS is considered a unique feature in Arabidopsis probably created by a relatively recent gene duplication.
   enzyme: dihydropterin pyrophosphokinase/dihydropteroate  synthase [Pisum sativum], encoded by G-6819; activated by Mg2+; inhibited by 7,8-dihydropteroate (competitive), EDTA

Genes (5): AT1G68760, AT3G11750, AY422466, HPPK/DHPS2, G-6819

The pathway described above is: 6-hydroxymethyl-dihydropterin pyrophosphate biosynthesis I

Identifier: PWY-6147
Pathway class: 6-Hydroxymethyl-Dihydropterin Diphosphate Biosynthesis
Part of: superpathway of tetrahydrofolate biosynthesis
Expected taxonomic range: Archaea; Fungi; Viridiplantae; Bacteria
References: PMID 12221287

Summary:
6-hydroxymethyl-dihydropterin diphosphate is the pterin precursor for the biosynthesis of several important cofactors, including tetrahydrofolate, methanopterin and sarcinapterin. This pterin is synthesized from GTP in a pathway that starts with GTP cyclohydrolase I, which converts GTP into 7,8-dihydroneopterin triphosphate. The triphosphate motif is removed by process that is still not completely understood, and the resulting 7,8-dihydro-D-neopterin is converted to 6-hydroxymethyl-7,8-dihydropterin by dihydroneopterin aldolase (FolB). In plants the pterin moiety is formed from GTP in the cytosol.
